A compound

Properties:
* Formula: C33H36O7
* Exact mass: 544.2461
* Mol weight: 544.63

Name of this compound: Morellin
KEGG compound C10085

Cross-references:
* CAS: 1183-12-6
* PubChem: 12271
* ChEBI: 6995
* KNApSAcK: C00002967
* NIKKAJI: J14.182H
